Example of a target lesion biopsied and examined by microarray for epidermal growth factor receptor (EGFR) pathway expression and activation (A) before and (B) after therapy
TBCRC 001: Randomized Phase II Study of Cetuximab in Combination With Carboplatin in Stage IV Triple-Negative Breast Cancer. Lisa A. Carey, et al. J Clin Oncol. 2012 Jul 20;30(21):2615-2623. PMC3413275, F3

Example of a target lesion biopsied and examined by microarray for epidermal growth factor receptor (EGFR) pathway expression and activation (A) before and (B) after therapy. Each bubble represents the relative gene expression of a different gene/mRNA in the EGFR pathway (blue, above average expression; dark gold, average; gold, below average). Across the bottom are three previously defined EGFR activation signatures demonstrating activation in the pretherapy specimen and inactivation after 1 week of combination cetuximab plus chemotherapy. This patient experienced clinical response.

Automatic matches of the figure's words to Homo sapiens gene names (unchecked): ARMC9, JPT1, EGFR
